OptFlux repository model iTO977: Taurine Metabolism
Organism: Saccharomyces cerevisiae S288C
1 reaction and 1 gene.

1. Taurine dioxygenase
   2-oxoglutarate_C5H6O5 + Taurine_C2H7NO3S + O2_O2 → Aminoacetaldehyde_C2H5NO + CO2_CO2 + sulfite_H2O3S + succinate_C4H6O4  (cytoplasm)
   Genes: JLP1